Source: MetaCyc pathway diagram

Processes:
1. H+ + 1-O-(4-coumaroyl)-β-D-glucose + betanin => D-glucopyranose + lampranthin I
   catalysed by: 1-O-hydroxycinnamoyl-β-glucose:betanin O-hydroxycinnamoyltransferase
2. H+ + 1-O-feruloyl-β-D-glucose + betanin => lampranthin II + D-glucopyranose
   catalysed by: 1-O-hydroxycinnamoyl-β-glucose:betanin O-hydroxycinnamoyltransferase

This is the pathway lampranthin biosynthesis

Identifier: PWY-7265
